Possible Homo sapiens genes, matched automatically to the figure's text: WDTC1

Caption: A. In resting macrophages, glucose and fatty acids are broken down to acetyl CoA that enters the TCA cycle. As the TCA cycle progresses, NADH and FADH2 are regenerated as electron donors for the ETC. Most electrons in the ETC are used to generate ATP although some leak off and combine with oxygen to create ROS. B. Activated M1 macrophages have modifications in their metabolism that drives their pro-inflammatory characteristics. () M1 macrophages downregulate isocitrate dehydrogenase, resulting in a block in the cycle moving forward from citrate. () Citrate accumulates. () The metabolic products of citrate are converted to itaconate by IRG1 (immune response gene 1 protein), which is markedly upregulated in M1 macrophages () In addition to direct antimicrobial effects, itaconate also inhibits complex II (also known as succinate dehydrogenase), preventing forward progression of the ETC. () Reverse transfer of electrons to complex 1 results in increased ROS generation. () increased ROS results in stabilization of the transcription factor HIF-1a with subsequent upregulation of inflammatory gene expression, including the potent inflammatory cytokine IL-1 β. C. The metabolic signature of activated M2 macrophages is necessary for their function. () M2 macrophages have enhanced fatty acid oxidation driving the TCA cycle to generate ATP. () M2 macrophages also require glycolysis, hydrolyzing glucose and using glutamine through the hexosamine pathway to generate uridine diphosphate (UDP)-N-acetylglucosamine (UDP- GIcNAc). This production of UDP-GIcNAc is necessary for () glycosolation of immune receptors and () the upregulation of expression of specific M2 markers.
Paper: Mitochondria in innate immune signaling. Balaji Banoth, et al. Transl Res. 2018 Dec;202:52-68. PMC6218307, F2
Pathway figure: Mitochondrial metabolism in immune cell polarization and innate immune responses
